A biochemical reaction

Equation:
Pyruvate + 2-Oxobutanoate <=> (S)-2-Aceto-2-hydroxybutanoate + CO2

Compounds:
* CO2 (C00011, CO2)
* Pyruvate (C00022, C3H4O3)
* 2-Oxobutanoate (C00109, C4H6O3)
* (S)-2-Aceto-2-hydroxybutanoate (C06006, C6H10O4)

Substrate-product pairs:
* 2-Oxobutanoate / (S)-2-Aceto-2-hydroxybutanoate (RC01192)

Pathways:
* Valine, leucine and isoleucine biosynthesis (map00290)
* Metabolic pathways (map01100)
* Biosynthesis of secondary metabolites (map01110)
* 2-Oxocarboxylic acid metabolism (map01210)
* Biosynthesis of amino acids (map01230)

Modules:
* Valine/isoleucine biosynthesis, pyruvate => valine / 2-oxobutanoate => isoleucine (M00019)
* Isoleucine biosynthesis, threonine => 2-oxobutanoate => isoleucine (M00570)

The reaction described above: pyruvate:2-oxobutanoate acetaldehydetransferase (decarboxylating)
KEGG reaction R08648

Enzymes:
* 4.1.3.19 Transferred to (EC 2.2.1.6)

Orthologs:
* acetolactate synthase I/II/III large subunit (ilvB, ilvG, K01652): budding yeast ILV2; Arabidopsis CSR1; E. coli ilvI, ilvB
* acetolactate synthase I/III small subunit (ilvH, ilvN, K01653): budding yeast ILV6; Arabidopsis AT2G31810, VAT1; E. coli ilvH, ilvN
* acetolactate synthase II small subunit (ilvM, K11258): E. coli ilvM

Comment:
* TPP-dependent enzymatic reaction (R00014+R04673)

Cross-references:
* RHEA: 27657
